Organism: Escherichia coli K-12 MG1655
Source: EcoCyc 27.1

Reaction steps:
1. 5-hydroxy-CTP + H2O => 5-hydroxy-CMP + diphosphate + H+ (EC 3.6.1)
   enzyme: 5-hydroxy-CTP diphosphohydrolase, encoded by nudG (b1759); evidence: experimental, PMID 11053429
2. dUTP + H2O => H+ + dUMP + diphosphate (EC 3.6.1.23, 3.6.1.9)
   enzyme: dUTP pyrophosphohydrolase, encoded by nudI (b2251); Km dUTP 830 µM, dUTP 2200 µM; kcat dUTP 4.7 /s, dUTP 22 /s; evidence: experimental, PMID 16766526, 22941086, 29551348, 31173659
   enzyme: dUTP diphosphatase, encoded by dut (b3640); cofactors: Mg2+; inhibited by dUDP (competitive), EDTA, 2'-deoxyuridine 5'-α,β-imido-diphosphate (competitive), EGTA, o-phenanthroline; Km dUTP 0.59 µM, dUTP 0.28 µM, dUTP 0.2 µM, dUTP 9.9 µM, dUTP 0.21 µM, dUTP 0.5 µM, dUTP 0.18 µM, dUTP 0.22 µM, dUTP 12 µM; kcat dUTP 5.15 /s, dUTP 58.3333 /s, dUTP 5.8 /s, dUTP 6 /s, dUTP 11 /s, dUTP 14.7 /s; evidence: experimental, PMID 346589, 8798636, 319455, 148458, 3030754, 8142479, 8735843, 9261872, 9462846, 12071646, 12721364, 15208312, 17932923, 18597482, 19761402. Note: The activity was first identified in E. coli B [PMID 13868387, 13901467, 14085395] (strain R2 is a variant of E. coli B; noted in [PMID 4291202]).  The pH optimum shown below was determined in potassium phosphate buffer [PMID 346589].  While [PMID 346589] found the presence of Zn2+ in the purified protein, the enzyme purified by [PMID 3030754] lacked Zn2+, but contained substoichiometric amounts of Mg2+. dUTP·Mg2+ is considered to be the true substrate [PMID 8798636]. The enzyme is active even in the absence of a divalent metal ion, with a kcat of 4.5 s^-1 [PMID 12721364].
3. dCTP + H2O => H+ + dCMP + diphosphate (EC 3.6.1.9, 3.6.1.12, 3.6.1.65)
   enzyme: dCTP pyrophosphohydrolase, encoded by nudI (b2251); evidence: experimental, PMID 16766526

Genes (4): nudG, nudI, dut, mazG

Pathway name: pyrimidine deoxyribonucleotides dephosphorylation

Identifier: PWY-7206
Pathway class: Metabolic Clusters; Pyrimidine Deoxyribonucleosides Degradation
